Bepotastine H1-Antihistamine Blood Vessel Constriction Action Pathway (SMP0175011, PW176698)

Organism: Homo sapiens
Category: Metabolite Pathway / Drug Action

Description
Bepotastine is an ophthalmic H1 antagonist used to treat itchiness associated with allergic conjunctivitis. H1-antihistamines interfere with the agonist action of histamine at the H1 receptor and are administered to attenuate inflammatory process in order to treat conditions such as allergic rhinitis, allergic conjunctivitis, and urticaria. H1-antihistamines act on H1 receptors in T-cells to inhibit the immune response, in blood vessels to constrict dilated blood vessels, and in smooth muscles of lungs and intestines to relax those muscles. Allergies causes blood vessel dilation which causes swelling (edema) and fluid leakage. Bepotastine inhibits the H1 histamine receptor on blood vessel endothelial cells. This normally activates the Gq signalling cascade which activates phospholipase C which catalyzes the production of Inositol 1,4,5-trisphosphate (IP3) and Diacylglycerol (DAG). Because of the inhibition, IP3 doesn't activate the release of calcium from the sarcoplasmic reticulum, and DAG doesn't activate the release of calcium into the cytosol of the endothelial cell. This causes a low concentration of calcium in the cytosol, and it, therefore, cannot bind to calmodulin. Calcium bound calmodulin is required for the activation of the calmodulin-binding domain of nitric oxide synthase. The inhibition of nitric oxide synthesis prevents the activation of myosin light chain phosphatase. This causes an accumulation of myosin light chain-phosphate which causes the muscle to contract and the blood vessel to constrict, decreasing the swelling and fluid leakage from the blood vessels caused by allergens.

Proteins
Protein kinase C alpha type (PRKCA, P17252); Histamine H1 receptor (HRH1, P35367); Nitric oxide synthase, endothelial (NOS3, P29474); Voltage-dependent P/Q-type calcium channel subunit alpha-1A (CACNA1A, O00555); Voltage-dependent L-type calcium channel subunit beta-1 (CACNB1, Q02641); Voltage-dependent calcium channel subunit alpha-2/delta-2 (CACNA2D2, Q9NY47); Inositol 1,4,5-trisphosphate receptor type 1 (ITPR1, Q14643); Myosin light chain 3 (MYL3, P08590); Calmodulin-1 (CALM1, P0DP23); Myosin light chain kinase, smooth muscle (MYLK, Q15746); Phospholipase; Calmodulin

Genes in the diagram
GNAQ, PLCB1, PPP1CB

Compounds and other labels in the diagram
Activation; Bepotastine; Calcium; Citrulline; diacylglycerol; FAD; Flavin Mononucleotide; Histamine; Hydrogen Ion; Inhibition; Inositol 1,4,5-trisphosphate; L-Arginine; Magnesium; Manganese; NADP; NADPH; Nitric oxide; Oxygen; Phosphatidylinositol 4,5-bisphosphate; Protein; Tetrahydrobiopterin; Water

References
PMID 22035879, PMID 7913608, PMID 2174351, PMID 11752352, PMID 2890562, PMID 6701456, PMID 6387510, PMID 4074605, PMID 6449094, PMID 29126136, PMID 6385987, PMID 7925473, PMID 12508121, PMID 3417683, PMID 3357795, PMID 2789520, PMID 11118617